The homeostasis of Ca2+ in malaria parasites

Organism: Plasmodium falciparum 3D7
Source: Malaria Parasite Metabolic Pathways (MPMP)

Category: Physiology > Other functional processes

Roles in the map and the genes that fill them:
- ATP synthase subunit alpha, mitochondrial: PF3D7_0217100
- Ca2+/H+ antiporter: PF3D7_0417300 (LETM1-like protein, putative)
- Ca2+/H+ antiporter: PF3D7_0603500 (cation/H+ antiporter CAX)
- Ca2+:H+ antiporter: PF3D7_0603500 (cation/H+ antiporter CAX)
- Ca2+-pump: PF3D7_0106300 (calcium-transporting ATPase, ATP6)
- Ca2+-pump: PF3D7_1211900 (non-SERCA-type Ca2+ -transporting P-ATPase, ATP4)
- Divalent cation:H+ symporter: PF3D7_0523800 (divalent metal transporter, putative)
- H+-ATPase: PF3D7_0705900 (ATP synthase subunit C, putative)
- H+-ATPase: PF3D7_0715500 (ATP synthase subunit epsilon, mitochondrial, putative)
- H+-ATPase: PF3D7_1147700 (ATP synthase subunit delta, mitochondrial, putative)
- H+-ATPase: PF3D7_1235700 (ATP synthase subunit beta, mitochondrial)
- H+-ATPase: PF3D7_1310000 (ATP synthase subunit o, mitochondrial, putative)
- H+-ATPase: PF3D7_1311300 (ATP synthase subunit gamma, mitochondrial)
- H+-pump (ATP) V-type: PF3D7_0106100 (V-type proton ATPase subunit C, putative)
- H+-pump (ATP) V-type: PF3D7_0406100 (V-type proton ATPase subunit B)
- H+-pump (ATP) V-type: PF3D7_0519200 (V-type proton ATPase 16 kDa proteolipid subunit)
- H+-pump (ATP) V-type: PF3D7_0806800 (v-type proton atpase subunit a, putative)
- H+-pump (ATP) V-type: PF3D7_0934500 (V-type proton ATPase subunit E, putative)
- H+-pump (ATP) V-type: PF3D7_1140100 (V-type proton ATPase subunit F, putative)
- H+-pump (ATP) V-type: PF3D7_1306600 (V-type proton ATPase subunit H, putative)
- H+-pump (ATP) V-type: PF3D7_1311900 (V-type proton ATPase catalytic subunit A)
- H+-pump (ATP) V-type: PF3D7_1323200 (V-type proton ATPase subunit G, putative)
- H+-pump (ATP) V-type: PF3D7_1341900 (V-type proton ATPase subunit D, putative)
- H+-pump (ATP) V-type: PF3D7_1354400 (V-type proton ATPase 21 kDa proteolipid subunit, putative)
- H+-pump (ATP) V-type: PF3D7_1464700 (ATP synthase (C/AC39) subunit, putative)
- H+-pump (PPi) V-type: PF3D7_1235200 (V-type K+-independent H+-translocating inorganic pyrophosphatase, VP2)
- H+-pump (PPi) V-type: PF3D7_1456800 (V-type H(+)-translocating pyrophosphatase, putative, VP1)
- HIT: PF3D7_1436900 (histidine triad protein, putative)
- ryanodine receptor: PF3D7_1014300 (spry domain-containing protein, putative)
